Fatty acid degradation in Corynebacterium striatum
Subsystem of iCstr1115FB23 (BioModels MODEL2304270002), a genome-scale metabolic model of Corynebacterium striatum. It holds 26 reactions and 11 genes.

- 2 Acetyl-CoA <-> Acetoacetyl-CoA + Coenzyme A in the default. Acetyl-CoA C-acetyltransferase (EC 2.3.1.9), encoded by I6I72_RS07995 [I6I72_07995] or I6I72_RS02460 [I6I72_02460] or I6I72_RS03815 [I6I72_03815].
- Acetoacetyl-CoA + H+ + Nicotinamide adenine dinucleotide - reduced <-> (S)-3-Hydroxybutanoyl-CoA + Nicotinamide adenine dinucleotide in the default. 3-hydroxyacyl-CoA dehydrogenase (acetoacetyl-CoA) (EC 1.1.1.35), encoded by I6I72_RS07985 [I6I72_07985] or I6I72_RS02425 [I6I72_02425].
- (S)-3-Hydroxybutanoyl-CoA <-> Crotonoyl-CoA + H2O in the default. 3-hydroxyacyl-CoA dehydratase (3-hydroxybutanoyl-CoA) (EC 4.2.1.150, 4.2.1.17, 4.2.1.55), encoded by I6I72_RS08000 [I6I72_08000] or I6I72_RS02450 [I6I72_02450].
- (S)-3-Hydroxybutanoyl-CoA + Nicotinamide adenine dinucleotide -> Acetoacetyl-CoA + H+ + Nicotinamide adenine dinucleotide - reduced in the default. 3-hydroxyacyl-CoA dehydrogenase (acetoacetyl-CoA) (EC 1.1.1.35), encoded by I6I72_RS07985 [I6I72_07985] or I6I72_RS02425 [I6I72_02425].
- Flavin adenine dinucleotide oxidized + Octanoyl-CoA (n-C8:0CoA) <-> Flavin adenine dinucleotide reduced + Trans-Oct-2-enoyl-CoA + 2 H+ in the default. Acyl-CoA dehydrogenase (octanoyl-CoA) (EC 1.3.3.6, 1.3.8.7, 1.3.8.8, 1.3.99.-, 1.3.99.3), no gene assigned.
- (S)-3-Hydroxyoctanoyl-CoA <-> H2O + Trans-Oct-2-enoyl-CoA in the default. 3-hydroxyacyl-CoA dehydratase (3-hydroxyoctanoyl-CoA) (EC 4.2.1.17, 4.2.1.74), encoded by I6I72_RS08000 [I6I72_08000] or I6I72_RS02450 [I6I72_02450].
- ATP + Coenzyme A + Hexadecanoate (n-C16:0) -> AMP + Palmitoyl-CoA (n-C16:0CoA) + Diphosphate in the default. Fatty acid  CoA ligase  hexadecanoate (EC 6.2.1.3), encoded by I6I72_RS05385 [I6I72_05385].
- ATP + Coenzyme A + Glutarate -> ADP + Glutaryl-CoA mitochondria + Phosphate in the default. Glutaryl-CoA synthetase (EC 6.2.1.6), no gene assigned.
- Flavin adenine dinucleotide oxidized + Glutaryl-CoA mitochondria -> Crotonoyl-CoA + CO2 + Flavin adenine dinucleotide reduced + H+ in the default. Glutaryl-CoA dehydrogenase (citosol) (EC 1.3.8.6, 1.3.99.7), encoded by I6I72_RS02430 [I6I72_02430] or I6I72_RS03830 [I6I72_03830].
- (S)-3-Hydroxyhexanoyl-CoA <-> H2O + Trans-Hex-2-enoyl-CoA in the default. 3-hydroxyacyl-CoA dehydratase (3-hydroxyhexanoyl-CoA) (EC 4.2.1.17, 4.2.1.74), encoded by I6I72_RS08000 [I6I72_08000] or I6I72_RS02450 [I6I72_02450].
- (S)-3-Hydroxydecanoyl-CoA <-> Trans-Dec-2-enoyl-CoA + H2O in the default. 3-hydroxyacyl-CoA dehydratase (3-hydroxydecanoyl-CoA) (EC 4.2.1.17, 4.2.1.74), encoded by I6I72_RS08000 [I6I72_08000] or I6I72_RS02450 [I6I72_02450].
- (S)-3-Hydroxydodecanoyl-CoA <-> Trans-Dodec-2-enoyl-CoA + H2O in the default. 3-hydroxyacyl-CoA dehydratase (3-hydroxydodecanoyl-CoA) (EC 4.2.1.17, 4.2.1.74), encoded by I6I72_RS08000 [I6I72_08000] or I6I72_RS02450 [I6I72_02450].
- (S)-3-Hydroxytetradecanoyl-CoA <-> H2O + Trans-Tetradec-2-enoyl-CoA in the default. 3-hydroxyacyl-CoA dehydratase (3-hydroxytetradecanoyl-CoA) (EC 4.2.1.17, 4.2.1.74), encoded by I6I72_RS08000 [I6I72_08000] or I6I72_RS02450 [I6I72_02450].
- (S)-3-Hydroxyhexadecanoyl-CoA <-> H2O + Trans-Hexadec-2-enoyl-CoA in the default. 3-hydroxyacyl-CoA dehydratase (3-hydroxyhexadecanoyl-CoA) (EC 4.2.1.17, 4.2.1.74), encoded by I6I72_RS08000 [I6I72_08000] or I6I72_RS02450 [I6I72_02450].
- 3-Oxohexanoyl-CoA + H+ + Nicotinamide adenine dinucleotide - reduced <-> (S)-3-Hydroxyhexanoyl-CoA + Nicotinamide adenine dinucleotide in the default. 3-hydroxyacyl-CoA dehydrogenase (3-oxohexanoyl-CoA) (EC 1.1.1.211, 1.1.1.35), encoded by I6I72_RS07985 [I6I72_07985] or I6I72_RS13870 [I6I72_03820].
- (S)-3-Hydroxyhexanoyl-CoA + Nicotinamide adenine dinucleotide -> 3-Oxohexanoyl-CoA + H+ + Nicotinamide adenine dinucleotide - reduced in the default. 3-hydroxyacyl-CoA dehydrogenase (3-oxohexanoyl-CoA) (EC 1.1.1.211, 1.1.1.35), encoded by I6I72_RS02425 [I6I72_02425].
- 3-Oxooctanoyl-CoA + H+ + Nicotinamide adenine dinucleotide - reduced <-> (S)-3-Hydroxyoctanoyl-CoA + Nicotinamide adenine dinucleotide in the default. 3-hydroxyacyl-CoA dehydrogenase (3-oxooctanoyl-CoA) (EC 1.1.1.211, 1.1.1.35), encoded by I6I72_RS07985 [I6I72_07985] or I6I72_RS13870 [I6I72_03820].
- (S)-3-Hydroxyoctanoyl-CoA + Nicotinamide adenine dinucleotide -> 3-Oxooctanoyl-CoA + H+ + Nicotinamide adenine dinucleotide - reduced in the default. 3-hydroxyacyl-CoA dehydrogenase (3-oxooctanoyl-CoA) (EC 1.1.1.211, 1.1.1.35), encoded by I6I72_RS02425 [I6I72_02425].
- 3-Oxodecanoyl-CoA + H+ + Nicotinamide adenine dinucleotide - reduced <-> (S)-3-Hydroxydecanoyl-CoA + Nicotinamide adenine dinucleotide in the default. 3-hydroxyacyl-CoA dehydrogenase (3-oxodecanoyl-CoA) (EC 1.1.1.211, 1.1.1.35), encoded by I6I72_RS07985 [I6I72_07985] or I6I72_RS13870 [I6I72_03820].
- (S)-3-Hydroxydecanoyl-CoA + Nicotinamide adenine dinucleotide -> 3-Oxodecanoyl-CoA + H+ + Nicotinamide adenine dinucleotide - reduced in the default. 3-hydroxyacyl-CoA dehydrogenase (3-oxodecanoyl-CoA) (EC 1.1.1.211, 1.1.1.35), encoded by I6I72_RS02425 [I6I72_02425].
- 3-Oxododecanoyl-CoA + H+ + Nicotinamide adenine dinucleotide - reduced <-> (S)-3-Hydroxydodecanoyl-CoA + Nicotinamide adenine dinucleotide in the default. 3-hydroxyacyl-CoA dehydrogenase (3-oxododecanoyl-CoA) (EC 1.1.1.211, 1.1.1.35), encoded by I6I72_RS07985 [I6I72_07985] or I6I72_RS13870 [I6I72_03820].
- (S)-3-Hydroxydodecanoyl-CoA + Nicotinamide adenine dinucleotide -> 3-Oxododecanoyl-CoA + H+ + Nicotinamide adenine dinucleotide - reduced in the default. 3-hydroxyacyl-CoA dehydrogenase (3-oxododecanoyl-CoA) (EC 1.1.1.211, 1.1.1.35), encoded by I6I72_RS02425 [I6I72_02425].
- 3-Oxotetradecanoyl-CoA + H+ + Nicotinamide adenine dinucleotide - reduced <-> (S)-3-Hydroxytetradecanoyl-CoA + Nicotinamide adenine dinucleotide in the default. 3-hydroxyacyl-CoA dehydrogenase (3-oxotetradecanoyl-CoA) (EC 1.1.1.211, 1.1.1.35), encoded by I6I72_RS07985 [I6I72_07985] or I6I72_RS13870 [I6I72_03820].
- (S)-3-Hydroxytetradecanoyl-CoA + Nicotinamide adenine dinucleotide -> 3-Oxotetradecanoyl-CoA + H+ + Nicotinamide adenine dinucleotide - reduced in the default. 3-hydroxyacyl-CoA dehydrogenase (3-oxotetradecanoyl-CoA) (EC 1.1.1.211, 1.1.1.35), encoded by I6I72_RS02425 [I6I72_02425].
- 3-Oxohexadecanoyl-CoA + H+ + Nicotinamide adenine dinucleotide - reduced <-> (S)-3-Hydroxyhexadecanoyl-CoA + Nicotinamide adenine dinucleotide in the default. 3-hydroxyacyl-CoA dehydrogenase (3-oxohexadecanoyl-CoA) (EC 1.1.1.211, 1.1.1.35), encoded by I6I72_RS07985 [I6I72_07985] or I6I72_RS13870 [I6I72_03820].
- (S)-3-Hydroxyhexadecanoyl-CoA + Nicotinamide adenine dinucleotide -> 3-Oxohexadecanoyl-CoA + H+ + Nicotinamide adenine dinucleotide - reduced in the default. 3-hydroxyacyl-CoA dehydrogenase (3-oxohexadecanoyl-CoA) (EC 1.1.1.211, 1.1.1.35), encoded by I6I72_RS02425 [I6I72_02425].